(2S)-2-aminobutanoate + glyoxylate = 2-oxobutanoate + glycine
Rhea reaction RHEA:77339

Left side:
- (2S)-2-aminobutanoate [L-α-aminobutyrate zwitterion]: CHEBI:74359; formula C4H9NO2, charge 0; SMILES CC[C@H]([NH3+])C(=O)[O-]
- glyoxylate: CHEBI:36655; formula C2HO3, charge -1; SMILES O=CC(=O)[O-]
Right side:
- 2-oxobutanoate: CHEBI:16763; formula C4H5O3, charge -1; SMILES CCC(=O)C(=O)[O-]
- glycine [glycine zwitterion]: CHEBI:57305; formula C2H5NO2, charge 0; SMILES [NH3+]CC(=O)[O-]
Reaction SMILES (left to right): CC[C@H]([NH3+])C(=O)[O-].[H]C(=O)C(=O)[O-]>>CCC(=O)C(=O)[O-].[NH3+]CC(=O)[O-]
Status: approved, chemically balanced.
Specific form of: an L-alpha-amino acid + glyoxylate = a 2-oxocarboxylate + glycine (RHEA:81619)

Enzymes curated in Swiss-Prot (6 proteins, 6 organisms):
- Drosophila melanogaster (Fruit fly): Agxt, Alanine--glyoxylate aminotransferase (Q9W3Z3; experimental; PMID:12220660)
- Rattus norvegicus (Rat): Agxt2, Alanine--glyoxylate aminotransferase 2, mitochondrial (Q64565; experimental; PMID:2123486)
- Bos taurus (Bovine): AGXT2, Alanine--glyoxylate aminotransferase 2, mitochondrial (Q17QF0; by similarity)
- Homo sapiens (Human): AGXT2, Alanine--glyoxylate aminotransferase 2, mitochondrial (Q9BYV1; by similarity)
- Mus musculus (Mouse): Agxt2, Alanine--glyoxylate aminotransferase 2, mitochondrial (Q3UEG6; by similarity)
- Pongo abelii (Sumatran orangutan) (Pongo pygmaeus abelii): AGXT2, Alanine--glyoxylate aminotransferase 2, mitochondrial (Q5RFA3; by similarity)

Literature: PMID:12220660, PMID:2123486
